Syntaxin-binding protein 1 (gene STXBP1, UniProt P61764, HMDBP08589, locus 9q34.1); also called N-Sec1, Protein unc-18 homolog 1, Protein unc-18 homolog A, Unc-18A, Unc18-1, p67

Organism: Homo sapiens
Location: Cytoplasm; Peripheral membrane protein; Membrane
General function: Involved in vesicle docking involved in exocytosis
Specific function: May participate in the regulation of synaptic vesicle docking and fusion, possibly through interaction with GTP-binding proteins. Essential for neurotransmission and binds syntaxin, a component of the synaptic vesicle fusion machinery probably in a 1:1 ratio. Can interact with syntaxins 1, 2, and 3 but not syntaxin 4. May play a role in determining the specificity of intracellular fusion reactions
Domains: Sec1 (PF00995)

Associated metabolites:
Guanosine triphosphate

Gene Ontology:
Process: transport; establishment of localization; cellular process; vesicle-mediated transport; membrane docking; vesicle docking; vesicle docking involved in exocytosis

References:
PMID 15489334, PMID 15592455, PMID 15164053, PMID 8824310, PMID 9545644, PMID 18469812